# hsa-miR-424-3p

Organism: Homo sapiens
Source: miRTarBase
Content: experimentally tested microRNA to target interactions; genes are those of the organism named

Repressed targets with strong evidence (4):
- ABCC2 (ATP binding cassette subfamily C member 2): Luciferase reporter assay, Western blotting, qRT-PCR; PMID 33273826
- LGALS3 (galectin 3): Northern blot, qRT-PCR, Western blot; PMID 17889671
- SGK1 (serum/glucocorticoid regulated kinase 1): Luciferase reporter assay, Microarray, qRT-PCR (site CUUAAAGAAAGCAUUGCUGCUA); PMID 32432919
- YAP1 (Yes1 associated transcriptional regulator): Luciferase reporter assay, qRT-PCR, Western blot; PMID 27500472

Weak evidence from CLASH, PMID 23622248 (2):
HUWE1, ARID2

Weak evidence from HITS-CLIP, PMID 19536157 (1):
- APP (amyloid beta precursor protein)

Weak evidence from HITS-CLIP, PMID 23313552 (2):
PDE4D, SFT2D3

Weak evidence from HITS-CLIP, PMID 23824327 (2):
- SNRPD1 (small nuclear ribonucleoprotein D1 polypeptide)
- ZFP91 (ZFP91 zinc finger protein, atypical E3 ubiquitin ligase)

Weak evidence from PAR-CLIP, PMID 20371350 (1):
- LCOR (ligand dependent nuclear receptor corepressor)

Weak evidence from PAR-CLIP, PMID 21572407 (9):
ALG1, BCLAF1, EIF5A, EIF5AL1, ENTPD5, FBXO8, NETO2, RCC2, RGR

Weak evidence from PAR-CLIP, PMID 22012620 (4):
MAP10, TRIM16L, CASP16P, GABRB3

Weak evidence from PAR-CLIP, PMID 22100165 (1):
ARFGEF1

Weak evidence from PAR-CLIP, PMID 23446348 (2):
TRAM2, EDEM3

Weak evidence from PAR-CLIP, PMID 23592263 (3):
- ARHGAP1 (Rho GTPase activating protein 1)
- SCD (stearoyl-CoA desaturase)
- SLC5A6 (solute carrier family 5 member 6)

Weak evidence from PAR-CLIP, PMID 24398324 (1):
MAT2A

Weak evidence from PAR-CLIP, PMID 26701625 (1):
- WAC (WW domain containing adaptor with coiled-coil)

Weak evidence from PAR-CLIP, PMID 27292025 (1):
EEF2K
